DIBOA-glucoside biosynthesis (MetaCyc pathway; reactions matched in BKMS-react)

- indole-3-glycerol-phosphate lyase (EC 4.1.2.8) [Arabidopsis thaliana TRPA1, TSA1]; tryptophan synthase (EC 4.2.1.20) [Saccharomyces cerevisiae S288C TRP5; Escherichia coli K-12 trpA, trpB; Arabidopsis thaliana TSB2, TRPA1, TSA1, TSB1; Bacillus subtilis subsp. subtilis str. 168 trpA, trpB]: (1S,2R)-1-C-(indol-3-yl)glycerol 3-phosphate = indole + D-glyceraldehyde 3-phosphate
   note: a part of multi-step reaction (ec 4.2.1.20, see R02722, R02340+R00674); natural substrates
   ids: KEGG R02340; MetaCyc RXN0-2381; SABIO-RK 9527; BRENDA BR48765,BS368282,BS383209
- 2,4-dihydroxy-7-methoxy-2H-1,4-benzoxazin-3(4H)-one 2-D-glucosyltransferase (EC 2.4.1.202): UDP-alpha-D-glucose + 2,4-dihydroxy-2H-1,4-benzoxazin-3(4H)-one = UDP + (2R)-4-hydroxy-3-oxo-3,4-dihydro-2H-1,4-benzoxazin-2-yl beta-D-glucopyranoside
   note: UDP-glucosyltransferase, bx8, bx9; natural substrates
   ids: KEGG R07426; MetaCyc RXN-7021; SABIO-RK 14087; BRENDA BR50178,BS354619
- indole-2-monooxygenase (EC 1.14.14.153): indole + dioxygen + reduced [NADPH-hemoprotein reductase] = indolin-2-one + oxidized [NADPH-hemoprotein reductase] + H2O
   note: natural substrates, generic, protein
   ids: MetaCyc RXN-6681
- indolin-2-one monooxygenase (EC 1.14.14.157): indolin-2-one + dioxygen + reduced [NADPH-hemoprotein reductase] = 3-hydroxyindolin-2-one + oxidized [NADPH-hemoprotein reductase] + H2O
   note: natural substrates, generic, protein
   ids: MetaCyc RXN-6682
- 3-hydroxyindolin-2-one monooxygenase (EC 1.14.14.109): 3-hydroxyindolin-2-one + dioxygen + reduced [NADPH-hemoprotein reductase] = HBOA + oxidized [NADPH-hemoprotein reductase] + H2O
   note: natural substrates, generic, protein
   ids: MetaCyc RXN-6683
- 2-hydroxy-1,4-benzoxazin-3-one monooxygenase (EC 1.14.14.110): HBOA + dioxygen + reduced [NADPH-hemoprotein reductase] = DIBOA + oxidized [NADPH-hemoprotein reductase] + H2O + H+
   note: natural substrates, generic, protein
   ids: MetaCyc RXN-6684
Gene names in square brackets are Swiss-Prot proteins with that EC number.